Relations of Saccharomyces cerevisiae sn-glycero-3-phosphoethanolamine in KEGG, through Pathway Commons
These relations were computed from reaction records, so a cited paper may support only one of the underlying steps.

sn-glycero-3-phosphoethanolamine is produced from 1-acyl-sn-glycero-3-phosphoethanolamine; 2-acyl-sn-glycero-3-phosphoethanolamine.
sn-glycero-3-phosphoethanolamine is used to produce ethanolamine; sn-glycerol 3-phosphate.